Pathway figure: Outline of the putative biosynthetic pathway of haem d1 in bacteria in which 5-aminolevulinic acid is synthesized through the C-5 pathway
Paper: Insight into the haem d1 biosynthesis pathway in heliobacteria through bioinformatics analysis. Jin Xiong, et al. Microbiology. ;153(Pt 10):3548-3562. PMC2774728, F1

Caption: (a) Outline of the putative biosynthetic pathway of haem d1 in bacteria in which 5-aminolevulinic acid is synthesized through the C-5 pathway. The C-4 pathway, through condensation of succinyl-CoA and glycine, found only in proteobacteria is omitted in this figure. The catalysis of the second half of haem d1 biosynthesis as well as incorporation of haem d1 into cytochrome cd1 are still largely unknown and thus labelled with question marks. (b) Structure of haem d1. Based on current knowledge, modifications of most of the moieties of uroporphyrinogen III to produce haem d1 are performed by unknown enzymes (circled and labelled with ?).
